A KEGG ortholog group

Pathways:
  Viral carcinogenesis (map05203)

The ortholog described above: staphylococcal nuclease domain-containing protein 1
KEGG ortholog K15979
Symbol: SND1

Genes in model organisms:
  Homo sapiens (human): SND1
  Mus musculus (house mouse): Snd1
  Drosophila melanogaster (fruit fly): Tudor-SN
  Caenorhabditis elegans (nematode): tsn-1
  Arabidopsis thaliana (thale cress): Tudor1, Tudor2
  Rattus norvegicus (rat): Snd1
  Danio rerio (zebrafish): snd1
  Schizosaccharomyces pombe (fission yeast): snd1

References:
  Tong X et al. The Epstein-Barr virus nuclear protein 2 acidic domain forms a complex with a novel cellular coactivator that can interact with TFIIE. Mol Cell Biol 15:4735-44 (1995) PMID:7651391
